plata_orig_xml (BioModels MODEL2408040005): genome-scale metabolic model of an unnamed organism

The model has 1192 reactions, 991 metabolites and 479 genes. Metabolites by compartment: cytoplasm 553, extracellular 200, apicoplast 151, mitochondria 85, food_vacuole 2.

Subsystems (reactions, genes):
- Exchange: 187, 45
- Lipids PhosphatidyletanolaminePhosphatidylserineMetabolism: 145, 34
- Lipids UtilizationPhospholipids: 116, 30
- Lipids FattyAcidSynthesis: 99, 37
- Lipids PhosphatidylcholineMetabolism: 85, 12
- Lipids LipidProduction: 74, 1
- Nucleotides PurineMetabolism: 64, 30
- Transport: 60, 7
- Transport AP: 51, 4
- Transport MT: 51, 14
- Transport e: 41, 12
- Nucleotides PyrimidineMetabolism: 40, 29
- AminoAcids tRNA: 39, 76
- Transport aa: 32, 6
- Redox RedoxMetabolism: 31, 17
- Carbohydrates Glycolysis: 26, 24
- AminoAcids MetPolyamineMetabolism: 25, 14
- Carbohydrates PyruvateMetabolism: 23, 24
- Lipids SphingomyelinCeramideMetabolism: 22, 24
- Lipids DolicholMetabolism: 19, 7
- Cofactors FolateBiosynthesis: 16, 9
- Cofactors PorphyrinMetabolism: 16, 9
- Lipids PhosphatidylethanolaminePhosphatidylserineMetabolism: 15, 0
- AminoAcids GluMetabolism: 14, 15
- Carbohydrates PentosePhosphateCycle: 14, 12
- Lipids IsoprenoidsMetabolism: 13, 11
- Lipids InositolPhosphateMetabolism: 13, 8
- Others MitochondrialTCACycle: 12, 12
- Transport base: 12, 4
- Reactions with no subsystem: 11, 0
- AminoAcids LeuIleValMetabolism: 10, 10
- Cofactors VitB6Metabolism: 10, 6
- Transport lipid: 10, 0
- Lipids: 10, 0
- Carbohydrates MannoseFructoseMetabolism: 9, 9
- Cofactors UbiquinoneMetabolism: 9, 6
- Lipids TerpenoidMetabolism: 9, 6
- Transport cofactor: 9, 1
- AminoAcids ArgProMetabolism: 8, 9
- AminoAcids NitrogenMetabolism: 8, 7
- AminoAcids GlySerMetabolism: 8, 10
- Others MitochondrialElectronFlow: 8, 19
- Cofactors CoABiosynthesis: 8, 8
- Cofactors ShikimateBiosynthesis: 8, 7
- Cofactors ThiamineMetabolism: 8, 10
- Lipids GPIAnchorBiosynthesis: 8, 3
- Redox MitochondrialAntioxidantSystem: 8, 3
- Carbohydrates AminosugarsMetabolism: 7, 8
- Cofactors NicotinateNicotinamideMetabolism: 7, 6
- Transport ap: 7, 0
- AminoAcids AsnAspMetabolism: 6, 8
- AminoAcids SelenocysteineMetabolism: 5, 6
- Cofactors RiboflavinMetabolism: 5, 6
- Exchange and demand reactions: 5, 0
- AminoAcids PheTyrMetabolism: 4, 7
- Export: 4, 3
- AminoAcids LysMetabolism: 3, 5
- Expression: 3, 2
- Transport m: 2, 0
- Hemoglobin digestion: 2, 30
- Hemozoin production: 2, 1
- Others BiosynthesisCytochrome: 2, 3
- Ion: 1, 0
- Others PropionateMetabolism: 1, 1
- Spontaneous: 1, 0
- Cofactors ShikimateBiosynthesis, Cofactors FolateBiosynthesis: 1, 1
- AminoAcids TrpMetabolism: 1, 2
- Cofactors FolateBiosynthesis, Cofactors ShikimateBiosynthesis: 1, 1
- AminoAcids ProteinProduction: 1, 0

Biomass reaction biomass: 0.000223 10_Formyltetrahydrofolate [cytoplasm] + 0.000223 2 Octaprenyl 6 hydroxyphenol [mitochondria] + 0.01 2_Oxoglutarate [cytoplasm] + 0.1364 L_Alanine [cytoplasm] + 0.000223 S Adenosyl L methionine [cytoplasm] + 0.1349 L_Arginine [cytoplasm] + 0.6245 L_Asparagine [cytoplasm] + 0.2994 L_Aspartate [cytoplasm] + 60.01 ATP [cytoplasm] + 0.000576 Coenzyme_A [cytoplasm] + 0.0437 CTP [cytoplasm] + 0.0674 L_Cysteine [cytoplasm] + 0.02721 dATP [cytoplasm] + 0.00655 dCTP [cytoplasm] + 0.00655 dGTP [cytoplasm] + 0.02721 dTTP [cytoplasm] + 0.000223 Flavin adenine dinucleotide oxidized [cytoplasm] + 0.007106 Fe2 [cytoplasm] + 0.007106 Fe3 [cytoplasm] + 0.1353 L_Glutamine [cytoplasm] + 0.3505 L_Glutamate [cytoplasm] + 0.1827 Glycine [cytoplasm] + 0.003 Oxidized_glutathione [cytoplasm] + 0.087 Reduced_glutathione [cytoplasm] + 0.06241 GTP [cytoplasm] + 54.462 H2O [cytoplasm] + 0.1063 L_Histidine [cytoplasm] + 0.3566 L_Isoleucine [cytoplasm] + 0.3405 L_Leucine [cytoplasm] + 0.5124 L_Lysine [cytoplasm] + 0.01 L_Malate [cytoplasm] + 0.1019 L_Methionine [cytoplasm] + 0.000223 5 10 Methylenetetrahydrofolate [cytoplasm] + 0.001831 Nicotinamide adenine dinucleotide [cytoplasm] + 0.000447 Nicotinamide adenine dinucleotide phosphate [cytoplasm] + 0.011843 Ammonium [cytoplasm] + 0.1823 L_Phenylalanine [cytoplasm] + 0.000223 Protoheme [mitochondria] + 0.1085 L_Proline [cytoplasm] + 0.0479 Putrescine [cytoplasm] + 0.000223 Pyridoxal 5 phosphate [cytoplasm] + 0.000223 Riboflavin [cytoplasm] + 0.3055 L_Serine [cytoplasm] + 0.003948 Sulfate [cytoplasm] + 0.00959 Spermidine [cytoplasm] + 0.000223 5 6 7 8 Tetrahydrofolate [cytoplasm] + 0.000223 Thiamine_diphosphate [cytoplasm] + 0.2045 L_Threonine [cytoplasm] + 0.02095 L_Tryptophan [cytoplasm] + 0.1379 L_Tyrosine [cytoplasm] + 0.2219 UTP [cytoplasm] + 0.203 L_Valine [cytoplasm] + 0.1 hemozoin [extracellular] + 0.01 lac_L [extracellular] + 0.1 protein [cytoplasm] + 0.1 lipid [cytoplasm] => 59.81 ADP [cytoplasm] + 59.81 H [cytoplasm] + 59.806 Phosphate [cytoplasm] + 0.7739 Diphosphate [cytoplasm] + biomass [cytoplasm]